Snx31 (MGI:MGI:1913946)
Organism: Mus musculus
Type: Gene Ontology causal activity model

Other statements:
- Snx31 (part of protein-containing complex) [direct assay: PMID 23382219]